polyprenyldihydroxybenzoate methyltransferase
Rhea reaction RHEA:44488

Enzyme classification: EC 2.1.1.114, polyprenyldihydroxybenzoate methyltransferase
Equation: 3,4-dihydroxy-5-(all-trans-nonaprenyl)benzoate + S-adenosyl-L-methionine = 4-hydroxy-3-methoxy-(5-all-trans-nonaprenyl)benzoate + S-adenosyl-L-homocysteine + H(+)
Left side:
- 3,4-dihydroxy-5-(all-trans-nonaprenyl)benzoate [3-nonaprenyl-4,5-dihydroxybenzoate]: CHEBI:62789; formula C52H77O4, charge -1; SMILES CC(C)=CCC/C(C)=C/CC/C(C)=C/CC/C(C)=C/CC/C(C)=C/CC/C(C)=C/CC/C(C)=C/CC/C(C)=C/CC/C(C)=C/Cc1cc(C(=O)[O-])cc(O)c1O
- S-adenosyl-L-methionine [S-adenosyl-L-methionine zwitterion]: CHEBI:59789; formula C15H23N6O5S, charge 1; SMILES C[S+](CC[C@H]([NH3+])C(=O)[O-])C[C@H]1O[C@@H](n2cnc3c(N)ncnc32)[C@H](O)[C@@H]1O
Right side:
- 4-hydroxy-3-methoxy-(5-all-trans-nonaprenyl)benzoate [3-nonaprenyl-4-hydroxy-5-methoxybenzoate]: CHEBI:62791; formula C53H79O4, charge -1; SMILES COc1cc(C(=O)[O-])cc(C/C=C(\C)CC/C=C(\C)CC/C=C(\C)CC/C=C(\C)CC/C=C(\C)CC/C=C(\C)CC/C=C(\C)CC/C=C(\C)CCC=C(C)C)c1O
- S-adenosyl-L-homocysteine [S-adenosyl-L-homocysteine zwitterion]: CHEBI:57856; formula C14H20N6O5S, charge 0; SMILES Nc1ncnc2c1ncn2[C@@H]1O[C@H](CSCC[C@H]([NH3+])C(=O)[O-])[C@@H](O)[C@H]1O
- H(+) [hydron]: CHEBI:15378; formula H, charge 1; SMILES [H+]
Reaction SMILES (left to right): CC(C)=CCC/C(C)=C/CC/C(C)=C/CC/C(C)=C/CC/C(C)=C/CC/C(C)=C/CC/C(C)=C/CC/C(C)=C/CC/C(C)=C/CC1=CC(C(=O)[O-])=CC(O)=C1O.C[S+](CC[C@H]([NH3+])C(=O)[O-])C[C@H]1O[C@@H](N2C=NC3=C2N=CN=C3N)[C@H](O)[C@@H]1O>>COC1=C(O)C(C/C=C(\C)CC/C=C(\C)CC/C=C(\C)CC/C=C(\C)CC/C=C(\C)CC/C=C(\C)CC/C=C(\C)CC/C=C(\C)CCC=C(C)C)=CC(C(=O)[O-])=C1.NC1=NC=NC2=C1N=CN2[C@@H]1O[C@H](CSCC[C@H]([NH3+])C(=O)[O-])[C@@H](O)[C@H]1O.[H+]
Status: approved, chemically balanced.
Gene Ontology function: GO:0010420 polyprenyldihydroxybenzoate methyltransferase activity
Cross-references: MetaCyc RXN-9281
Specific form of: a 3,4-dihydroxy-5-(all-trans-polyprenyl)benzoate + S-adenosyl-L-methionine = a 4-hydroxy-3-methoxy-5-(all-trans-polyprenyl)benzoate + S-adenosyl-L-homocysteine + H(+) (RHEA:44452)

Literature: PMID:10419476
